Acot1, acyl-CoA thioesterase 1 (Mus musculus)
=============================================

Lipid-related gene in the LIPID MAPS Proteome Database (LMP000691). Gene ID 26897. UniProt O55137.

Synonyms: ACH2; CTE-1; CTE-I; Cte1; D12Ucla1
Alternate names: acyl-coenzyme A thioesterase 1; long chain acyl-CoA hydrolase; cytosolic acyl-CoA thioesterase 1; acyl-CoA thioesterase 1, cytosolic; long chain acyl-CoA thioester hydrolase; inducible cytosolic acyl-coenzyme A thioester hydrolase
Map Location: 12 D1 12 39.0 cM
EC Number: 3.1.2.2
Biophysicochemical Properties: Kinetic parameters: KM=2.6 uM for palmitoyl-CoA {ECO:0000269 PubMed:11694534}; Vmax=1.2 umol/min/mg enzyme with palmitoyl-CoA as substrate {ECO:0000269 PubMed:11694534};
Catalytic Activity: Palmitoyl-CoA + H(2)O = CoA + palmitate.
Function: Acyl-CoA thioesterases are a group of enzymes that catalyze the hydrolysis of acyl-CoAs to the free fatty acid and coenzyme A (CoASH), providing the potential to regulate intracellular levels of acyl-CoAs, free fatty acids and CoASH. True acyl-CoA thioesterase being highly specific for saturated C12-C20 acyl-CoAs, with only a very low activity with decanoyl-CoA as substrate. Most active on myristoyl- and palmitoyl-CoA. Introduction of one or two double bonds decreases the activity to about half. No detectable activity with bile acid CoAs such as choloyl-CoA and chenodeoxycholoyl-CoA. {ECO:0000269 PubMed:10567408}.
Induction: In the liver, by peroxisome proliferator (Clofibrate) treatment, via the peroxisome proliferator-activated receptors (PPARs) or fasting for 24 hours. {ECO:0000269 PubMed:11330065}.
Similarity: Belongs to the C/M/P thioester hydrolase family. {ECO:0000305}.
Subcellular Location: Cytoplasm.
Subunit: Monomer.
Tissue Specificity: Expressed in heart, kidney, brown adipose tissue, white adipose tissue, adrenal gland and muscle. {ECO:0000269 PubMed:10567408, ECO:0000269 PubMed:11330065}.
KEGG pathways: Biosynthesis of unsaturated fatty acids; Fatty acid elongation
GO function: acyl-CoA hydrolase activity (IDA); carboxylic ester hydrolase activity (IEA); palmitoyl-CoA hydrolase activity (IEA)
GO process: acyl-CoA metabolic process (TAS); long-chain fatty acid metabolic process (IDA)
GO component: cytoplasm (TAS); mitochondrion (IDA)
Domains: Acyl-CoA thioester hydrolase/bile acid-CoA amino acid N-acetyltransferase; Acyl-CoA thioesterase, long chain; Alpha/Beta hydrolase fold; BAAT/Acyl-CoA thioester hydrolase C-terminal